Sample subnetwork formation
Finding consistent disease subnetworks across microarray datasets. Donny Soh, et al. BMC Bioinformatics. 2011;12(Suppl 13):S15-S15. PMC3278831, F4

Sample subnetwork formation. An example of how we form subnetworks from a sample pathway with its genes.

Automatic matches of the figure's words to Homo sapiens gene names (unchecked): RHO, MDM2, ATM, GSN
